Durot2008_A.Baylyi_ADP1Metabolism (BioModels MODEL1949107276): Reactions with no subsystem (part 4 of 5)
Organism: Acinetobacter baylyi ADP1
722 reactions and 606 genes.

reaction | equation | compartment | EC | gene rule | PMID
3-HYDROXYBUTYRATE-DEHYDROGENASE-RXN: 3-hydroxybutyrate dehydrogenase | (r)-3-hydroxybutanoate + nad ⇌ nadh + acetoacetate | cytoplasm | - | ACIAD_RS11395 | -
RXN-7609: dgmp nucleotidase | gmp + h2o → phosphate + guanosine | cytoplasm | - | ACIAD_RS00065 or surE | -
RXN0-366: guanosine hydrolase | guanosine + h2o → guanine + ribose | cytoplasm | - | ACIAD_RS10910 | -
GUANINE-DEAMINASE-RXN: guanine deaminase | guanine + h2o → nh4+ + xanthine | cytoplasm | - | guaD | -
GUANPRIBOSYLTRAN-RXN: guanine phosphoribosyltransferase | guanine + prpp → pyrophosphate + gmp | cytoplasm | - | hpt | -
GUANYL-KIN-RXN: gmp kinase | gmp + atp ⇌ gdp + adp | cytoplasm | - | gmk | -
HYPOXANPRIBOSYLTRAN-RXN: hypoxanthine phosphoribosyltransferase | prpp + hypoxanthine → pyrophosphate + imp | cytoplasm | - | hpt | -
RXN-7607: imp nucleotidase | imp + h2o → phosphate + inosine | cytoplasm | - | ACIAD_RS00065 or surE | -
ADENOSINE-NUCLEOSIDASE-RXN: adenosine nucleosidase | adenosine + h2o → adenine + ribose | cytoplasm | - | ACIAD_RS10910 | -
OCTAPRENYL-METHYL-METHOXY-BENZOQ-OH-RXN: 2-octaprenyl-3-methyl-6-methoxy-1,4-benzoquinol hydroxylase | o2 + 2-octaprenyl-3-methyl-6-methoxy-1,4-benzoquinone → 2-octaprenyl-3-methyl-5-hydroxy-6-methoxy-1,4-benzoquinone | cytoplasm | - | ACIAD_RS05175 | -
THIAZOLSYN3-RXN: hydroxyethylthiazole kinase | atp + 4-methyl-5-(beta-hydroxyethyl)thiazole ⇌ 4-methyl-5-(beta-hydroxyethyl)thiazole phosphate + adp | cytoplasm | - | thiM | -
DXPREDISOM-RXN: 1-deoxy-d-xylulose reductoisomerase | nadp + 2-c-methyl-d-erythritol-4-phosphate ⇌ 1-deoxy-d-xylulose 5-phosphate + nadph | cytoplasm | - | ispC | -
GAPOXNPHOSPHN-RXN: glyceraldehyde 3-phosphate dehydrogenase (phosphorylating) | phosphate + glyceraldehyde-3-phosphate + nad ⇌ nadh + 3-phospho-d-glyceroyl-phosphate | cytoplasm | - | ACIAD_RS11655 | -
PHOSGLYPHOS-RXN: phosphoglycerate kinase | 3-phospho-d-glyceroyl-phosphate + adp ⇌ 3-phosphoglycerate + atp | cytoplasm | - | ACIAD_RS08875 | -
3PGAREARR-RXN: phosphoglycerate mutase | 3-phosphoglycerate ⇌ 2-phosphoglycerate | cytoplasm | - | gpmI | -
PGLYCDEHYDROG-RXN: phosphoglycerate dehydrogenase | 3-phosphoglycerate + nad ⇌ 3-phospho-hydroxypyruvate + nadh | cytoplasm | - | serA | -
1.2.1.9-RXN: glyceraldehyde-3-phosphate dehydrogenase (nadp+) | nadp + glyceraldehyde-3-phosphate + h2o → 3-phosphoglycerate + nadph | cytoplasm | - | ACIAD_RS02485 | -
TRIOSEPISOMERIZATION-RXN: triosephosphate isomerase | glyceraldehyde-3-phosphate ⇌ dihydroxy-acetone-phosphate | cytoplasm | - | tpiA | -
GLYC3PDEHYDROGBIOSYN-RXN: glycerol-3-phosphate dehydrogenase (nad(p)+) | nadp + glycerol-3-phosphate ⇌ nadph + dihydroxy-acetone-phosphate | cytoplasm | - | ACIAD_RS06050 | -
TRYPTOPHAN--TRNA-LIGASE-RXN: tryptophan--trna ligase | tryptophan trna + l-tryptophan + atp → charged tryptophan trna + amp + pyrophosphate | cytoplasm | - | trpS | -
1.14.12.1-RXN: anthranilate 1,2-dioxygenase (deaminating, decarboxylating) | o2 + 2-aminobenzoate + nadph → nh4+ + nadp + co2 + catechol | cytoplasm | - | antA and antB and antC | -
CATECHOL-1,2-DIOXYGENASE-RXN: catechol 1,2-dioxygenase | o2 + catechol → cis,cis-muconate | cytoplasm | - | catA | -
MUCONATE-CYCLOISOMERASE-RXN: muconate cycloisomerase | 2,5-dihydro-5-oxofuran-2-acetate ⇌ cis,cis-muconate | cytoplasm | - | ACIAD_RS06680 | -
VALINE--TRNA-LIGASE-RXN: valine--trna ligase | l-valine + valine trna + atp → amp + charged valine trna + pyrophosphate | cytoplasm | - | ACIAD_RS13325 | -
ACETYLORNDEACET-RXN: acetylornithine deacetylase | n-alpha-acetylornithine + h2o → l-ornithine + acetate | cytoplasm | - | argE | -
PDXA-RXN: 4- (phosphohydroxy)-l-threonine dehydrogenase | nad + phospho-hydroxy-threonine → 1-amino-propan-2-one-3-phosphate | cytoplasm | - | pdxA | -
GLUTAMINE--TRNA-LIGASE-RXN: glutamine--trna ligase | glutamine trna + l-glutamine + atp → amp + charged glutamine trna + pyrophosphate | cytoplasm | - | ACIAD_RS08840 | -
GLYCINE--TRNA-LIGASE-RXN: glycine--trna ligase | glycine trna + glycine + atp → amp + pyrophosphate + charged glycine trna | cytoplasm | - | glyQ and glyS | -
PHENYLALANINE--TRNA-LIGASE-RXN: phenylalanine--trna ligase | l-phenylalanine + phenylalanine trna + atp → amp + charged phenylalanine trna + pyrophosphate | cytoplasm | - | pheT and pheS | -
PROLINE--TRNA-LIGASE-RXN: proline--trna ligase | l-proline + proline trna + atp → amp + charged proline trna + pyrophosphate | cytoplasm | - | ACIAD_RS03585 | -
SERINE--TRNA-LIGASE-RXN: serine--trna ligase | l-serine + serine trna + atp → amp + pyrophosphate + charged serine trna | cytoplasm | - | serS | -
GLYRIBONUCSYN-RXN: phosphoribosylamine--glycine ligase | 5-phosphoribosylamine + glycine + atp → phosphate + 5-phospho-ribosyl-glycineamide + adp | cytoplasm | - | purD | -
PHOSPHASERSYN-RXN: phosphatidylserine synthase | l-serine + generic cdp-diacylglycerol → cmp + generic l-1-phosphatidyl-serine | cytoplasm | - | pssA | -
PHOSPHASERDECARB-RXN: phosphatidylserine decarboxylase | generic l-1-phosphatidyl-serine → generic l-1-phosphatidyl-ethanolamine + co2 | cytoplasm | - | asd | -
PLSYN-RXN: generic phospholipid assembly | 0.735 generic l-1-phosphatidyl-ethanolamine + 0.116 generic l-1-phosphatidyl-glycerol + 0.149 cardiolipin ⇌ 0.8359 PL_W | cytoplasm | - | - | -
SULFITE-REDUCT-RXN: sulfite reductase (nadph) | so3-2 + 3 nadph ⇌ h2s + 3 nadp + 3 h2o | cytoplasm | - | ACIAD_RS13465 and ACIAD_RS13460 | -
ERYTH4PDEHYDROG-RXN: d-erythrose 4-phosphate dehydrogenase | erythrose-4-phosphate + nad + h2o ⇌ erythronate-4-phosphate + nadh | cytoplasm | - | ACIAD_RS05775 | -
ERYTHRON4PDEHYDROG-RXN: erythronate-4-phosphate dehydrogenase | erythronate-4-phosphate + nad ⇌ nadh + 3-hydroxy-4-phospho-hydroxy-alpha-ketobutyrate | cytoplasm | - | ACIAD_RS12125 | -
RIB5PISOM-RXN: ribose 5-phosphate epimerase | ribose-5-phosphate ⇌ ribulose-5-phosphate | cytoplasm | - | rpiA | -
DARAB5PISOM-RXN: arabinose-5-phosphate isomerase | d-arabinose 5-phosphate ⇌ ribulose-5-phosphate | cytoplasm | - | ACIAD_RS06840 | -
RIBULP3EPIM-RXN: ribulose phosphate 3-epimerase | ribulose-5-phosphate ⇌ xylulose-5-phosphate | cytoplasm | - | rpe | -
PSEUDOURIDYLATE-SYNTHASE-RXN: pseudouridylate synthase | ribose-5-phosphate + uracil → pseudouridine 5'-phosphate + h2o | cytoplasm | - | truA or ACIAD_RS03280 or rluD or truB or rluB or ACIAD_RS05465 or ACIAD_RS05535 or ACIAD_RS10875 or ACIAD_RS10890 or ACIAD_RS02035 | -
PRPPSYN-RXN: ribose-phosphate pyrophosphokinase | ribose-5-phosphate + atp ⇌ amp + prpp | cytoplasm | - | ACIAD_RS13130 | -
URACIL-PRIBOSYLTRANS-RXN: uracil phosphoribosyltransferase | prpp + uracil → pyrophosphate + ump | cytoplasm | - | upp | -
ATPPHOSPHORIBOSYLTRANS-RXN: atp phosphoribosyltransferase | prpp + atp ⇌ phosphoribosyl-atp + pyrophosphate | cytoplasm | - | hisG and ACIAD_RS05780 | -
HISTPRATPHYD-RXN: phosphoribosyl-atp pyrophosphatase | phosphoribosyl-atp + h2o → pyrophosphate + phosphoribosyl-amp | cytoplasm | - | hisIE | -
HISTCYCLOHYD-RXN: phosphoribosyl-amp cyclohydrolase | phosphoribosyl-amp + h2o → phosphoribosylformiminoaicar-phosphate | cytoplasm | - | hisIE | -
PRIBFAICARPISOM-RXN: n-(5'-phospho-d-ribosylformimino)-5-amino-1-(5''-phosphoribosyl)-4- imidazole carboxamide isomerase | phosphoribosylformiminoaicar-phosphate → phosphoribulosylformimino-aicar-p | cytoplasm | - | hisA | -
GLUTAMIDOTRANS-RXN: imidazole glycerol phosphate synthase | l-glutamine + phosphoribulosylformimino-aicar-p → aicar + l-glutamate + d-erythro-imidazole-glycerol-phosphate | cytoplasm | - | hisF and hisH | -
IMIDPHOSDEHYD-RXN: imidazoleglycerol-phosphate dehydratase | d-erythro-imidazole-glycerol-phosphate → h2o + imidazole acetol-phosphate | cytoplasm | - | hisB | -
PRPPAMIDOTRANS-RXN: amidophosphoribosyltransferase | l-glutamine + prpp + h2o → 5-phosphoribosylamine + l-glutamate + pyrophosphate | cytoplasm | - | purF | -
2.4.2.12-RXN: nicotinamide phosphoribosyltransferase | pyrophosphate + NICOTINAMIDE_NUCLEOTIDE ⇌ niacinamide + prpp | cytoplasm | - | ACIAD_RS04440 | -
NICOTINAMID-RXN: nicotinamidase | niacinamide + h2o → nh4+ + niacine | cytoplasm | - | pncA or ACIAD_RS07425 | -
NICOTINATEPRIBOSYLTRANS-RXN: nicotinate phosphoribosyltransferase | prpp + niacine + h2o + atp → phosphate + NICOTINATE_NUCLEOTIDE + pyrophosphate + adp | cytoplasm | - | pncB | -
OROPRIBTRANS-RXN: orotate phosphoribosyltransferase | pyrophosphate + orotidine-5'-phosphate ⇌ prpp + orotate | cytoplasm | - | pyrE | -
UDPACYLGLCNACDEACETYL-RXN: udp-3-o-acyl-n-acetylglucosamine deacetylase | udp-3-o-(3-hydroxymyristoyl)-n-acetylglucosamine + h2o → udp-3-o-(3-hydroxymyristoyl)glucosamine + acetate | cytoplasm | - | lpxC | -
C8:0-3OXOACP-REDUCTASE-RXN: 3oxoacyl-acp reductase (c8:0) | 3-oxooctanoyl-acp + nadph → 3-hydroxyoctanoyl-acp + nadp | cytoplasm | - | fabG | -
C8:0-3HYDROXYACP-DEHYDRATASE-RXN: 3hydroxyacyl-acp dehydratase (c8:0) | 3-hydroxyoctanoyl-acp → trans-octa-2-enoyl-acp + h2o | cytoplasm | - | fabZ | -
C8:0-2ENOYLACP-REDUCTASE-RXN: 2enoyl-acp reductase (c8:0) | nadh + trans-octa-2-enoyl-acp → nad + octanoyl-acp | cytoplasm | - | ACIAD_RS14075 | -
C10:0-3OXOACP-SYNTHASE-RXN: 3oxoacyl-acp synthase (c10:0) | octanoyl-acp + malonyl-acp → 3-oxodecanoyl-acp + acyl carrier protein + co2 | cytoplasm | - | ACIAD_RS02645 or ACIAD_RS04060 or ACIAD_RS02660 or ACIAD_RS09640 | -
C10:0-3OXOACP-REDUCTASE-RXN: 3oxoacyl-acp reductase (c10:0) | 3-oxodecanoyl-acp + nadph → nadp + 3-hydroxydecanoyl-acp | cytoplasm | - | fabG | -
FABAUNSATDEHYDR-RXN: 3hydroxyacyl-acp dehydratase (c10:0) | 3-hydroxydecanoyl-acp → trans-dec-2-enoyl-acp + h2o | cytoplasm | - | fabZ | -
C10:0-2ENOYLACP-REDUCTASE-RXN: 2enoyl-acp reductase (c10:0) | trans-dec-2-enoyl-acp + nadh → decanoyl-acp + nad | cytoplasm | - | ACIAD_RS14075 | -
C12:0-3OXOACP-SYNTHASE-RXN: 3oxoacyl-acp synthase (c12:0) | decanoyl-acp + malonyl-acp → 3-oxododecanoyl-acp + acyl carrier protein + co2 | cytoplasm | - | ACIAD_RS02645 or ACIAD_RS04060 or ACIAD_RS02660 or ACIAD_RS09640 | -
C12:0-3OXOACP-REDUCTASE-RXN: 3oxoacyl-acp reductase (c12:0) | 3-oxododecanoyl-acp + nadph → nadp + 3-hydroxydodecanoyl-acp | cytoplasm | - | fabG | -
C12:0-3HYDROXYACP-DEHYDRATASE-RXN: 3hydroxyacyl-acp dehydratase (c12:0) | 3-hydroxydodecanoyl-acp → trans-dodec-2-enoyl-acp + h2o | cytoplasm | - | fabZ | -
C12:0-2ENOYLACP-REDUCTASE-RXN: 2enoyl-acp reductase (c12:0) | trans-dodec-2-enoyl-acp + nadh → dodecanoyl-acp + nad | cytoplasm | - | ACIAD_RS14075 | -
C12:0-ACP-HYDROLASE-RXN: acyl-acp hydrolase (c12:0) | dodecanoyl-acp + h2o → acyl carrier protein + dodecanoate | cytoplasm | - | - | -
ACYL-ACP_LPS-ASSEMBLY-RXN: generic acyl acp of lps assembly | 0.1 octadenoyl-acp + 0.62 dodecanoyl-acp + 0.1 cis-octadec-9-enoyl-acp + 0.18 hexadecanoyl-acp ⇌ ACYL-ACP_LPS | cytoplasm | - | - | -
C14:0-3OXOACP-SYNTHASE-RXN: 3oxoacyl-acp synthase (c14:0) | dodecanoyl-acp + malonyl-acp → 3-oxotetradecanoyl-acp + acyl carrier protein + co2 | cytoplasm | - | ACIAD_RS02645 or ACIAD_RS04060 or ACIAD_RS02660 or ACIAD_RS09640 | -
C14:0-3OXOACP-REDUCTASE-RXN: 3oxoacyl-acp reductase (c14:0) | 3-oxotetradecanoyl-acp + nadph → nadp + 3-hydroxytetradecanoyl-acp | cytoplasm | - | fabG | -
3-OHACYL-ACP_LPS-ASSEMBLY-RXN: generic hydroxyacyl-acp of lps assembly | 0.56 3-hydroxydodecanoyl-acp + 0.44 3-hydroxytetradecanoyl-acp ⇌ 3-OHACYL-ACP_LPS | cytoplasm | - | - | -
C14:0-3HYDROXYACP-DEHYDRATASE-RXN: 3hydroxyacyl-acp dehydratase (c14:0) | 3-hydroxytetradecanoyl-acp → trans-tetradec-2-enoyl-coa + h2o | cytoplasm | - | fabZ | -
C14:0-2ENOYLACP-REDUCTASE-RXN: 2enoyl-acp reductase (c14:0) | nadh + trans-tetradec-2-enoyl-coa → tetradecanoyl-acp + nad | cytoplasm | - | ACIAD_RS14075 | -
C14:0-ACP-HYDROLASE-RXN: acyl-acp hydrolase (c14:0) | tetradecanoyl-acp + h2o → acyl carrier protein + tetradecanoate | cytoplasm | - | - | -
ACYL-ACP_TAG-ASSEMBLY-RXN: generic acyl-acp of triacylglycerol assembly | 0.022 tetradecanoyl-acp + 0.052 cis-hexadec-7-enoyl-acp + 0.06 octadenoyl-acp + 0.149 cis-octadec-9-enoyl-acp + 0.717 hexadecanoyl-acp ⇌ ACYL-ACP_TAG | cytoplasm | - | - | -
1-ACYLGLYCEROL-3-P-ACYLTRANSFER-TAG-RXN: glycerol-3-phosphate acyltransferase | ACYL-SN-GLYCEROL-3P_TAG + ACYL-ACP_TAG → L-PHOSPHATIDATE_TAG + acyl carrier protein | cytoplasm | - | plsB | -
GLYCEROL-3-P-ACYLTRANSFER-TAG-RXN: glycerol-3-phosphate acyltransferase | ACYL-ACP_TAG + glycerol-3-phosphate → ACYL-SN-GLYCEROL-3P_TAG + acyl carrier protein | cytoplasm | - | plsB | -
C16:0-3OXOACP-SYNTHASE-RXN: 3oxoacyl-acp synthase (c16:0) | tetradecanoyl-acp + malonyl-acp → 3-oxohexadecanoyl-acp + acyl carrier protein + co2 | cytoplasm | - | ACIAD_RS02645 or ACIAD_RS04060 or ACIAD_RS02660 or ACIAD_RS09640 | -
C16:0-3OXOACP-REDUCTASE-RXN: 3oxoacyl-acp reductase (c16:0) | 3-oxohexadecanoyl-acp + nadph → 3-hydroxyhexadecanoyl-acp + nadp | cytoplasm | - | fabG | -
C16:0-3HYDROXYACP-DEHYDRATASE-RXN: 3hydroxyacyl-acp dehydratase (c16:0) | 3-hydroxyhexadecanoyl-acp → trans-hexadec-2-enoyl-acp + h2o | cytoplasm | - | fabZ | -
C16:0-2ENOYLACP-REDUCTASE-RXN: 2enoyl-acp reductase (c16:0) | nadh + trans-hexadec-2-enoyl-acp → nad + hexadecanoyl-acp | cytoplasm | - | ACIAD_RS14075 | -
C18:0-3OXOACP-SYNTHASE-RXN: 3oxoacyl-acp synthase (c18:0) | hexadecanoyl-acp + malonyl-acp → 3-oxooctadecanoyl-acp + acyl carrier protein + co2 | cytoplasm | - | ACIAD_RS02645 or ACIAD_RS04060 or ACIAD_RS02660 or ACIAD_RS09640 | -
C18:0-3OXOACP-REDUCTASE-RXN: 3oxoacyl-acp reductase (c18:0) | 3-oxooctadecanoyl-acp + nadph → 3-hydroxyoctadecanoyl-acp + nadp | cytoplasm | - | fabG | -
C18:0-3HYDROXYACP-DEHYDRATASE-RXN: 3hydroxyacyl-acp dehydratase (c18:0) | 3-hydroxyoctadecanoyl-acp → trans-octadec-2-enoyl-acp + h2o | cytoplasm | - | fabZ | -
C18:0-2ENOYLACP-REDUCTASE-RXN: 2enoyl-acp reductase (c18:0) | nadh + trans-octadec-2-enoyl-acp → octadenoyl-acp + nad | cytoplasm | - | ACIAD_RS14075 | -
ACYL-ACP_PL-ASSEMBLY-RXN: generic acyl acp of phospholipids assembly | 0.2 cis-hexadec-7-enoyl-acp + 0.1 octadenoyl-acp + 0.6 cis-octadec-9-enoyl-acp + 0.1 hexadecanoyl-acp ⇌ ACYL-ACP_PL | cytoplasm | - | - | -
1-ACYLGLYCEROL-3-P-ACYLTRANSFER-PL-RXN: glycerol-3-phosphate acyltransferase | ACYL-ACP_PL + ACYL-SN-GLYCEROL-3P_PL → L-PHOSPHATIDATE_PL + acyl carrier protein | cytoplasm | - | plsB | -
CDPDIGLYSYN-RXN: phosphatidate cytidylyltransferase | ctp + L-PHOSPHATIDATE_PL ⇌ pyrophosphate + generic cdp-diacylglycerol | cytoplasm | - | ACIAD_RS06340 | -
PHOSPHAGLYPSYN-RXN: cdp-diacylglycerol--glycerol-3-phosphate 3-phosphatidyltransferase | glycerol-3-phosphate + generic cdp-diacylglycerol → cmp + generic l-1-phosphatidyl-glycerol-phosphate | cytoplasm | - | pgsA | -
PGPPHOSPHA-RXN: phosphatidylglycerophosphatase | generic l-1-phosphatidyl-glycerol-phosphate + h2o → phosphate + generic l-1-phosphatidyl-glycerol | cytoplasm | - | ACIAD_RS16170 or ACIAD_RS13285 or ACIAD_RS02520 | -
CARDIOLIPSYN-RXN: cardiolipin synthase | 2 generic l-1-phosphatidyl-glycerol ⇌ glycerol + cardiolipin | cytoplasm | - | - | -
GLYCEROL-KIN-RXN: glycerol kinase | glycerol + atp → glycerol-3-phosphate + adp | cytoplasm | - | glpK | -
GLYC3PDEHYDROG-RXN: glycerol-3-phosphate dehydrogenase | fad + glycerol-3-phosphate → fadh2 + dihydroxy-acetone-phosphate | cytoplasm | - | glpD | -
GLYCEROL-3-P-ACYLTRANSFER-PL-RXN: glycerol-3-phosphate acyltransferase | ACYL-ACP_PL + glycerol-3-phosphate → acyl carrier protein + ACYL-SN-GLYCEROL-3P_PL | cytoplasm | - | plsB | -
C18:0-ACP-HYDROLASE-RXN: acyl-acp hydrolase (c18:0) | octadenoyl-acp + h2o → octadenoate + acyl carrier protein | cytoplasm | - | - | -
C18:0-COATRANSFERASE-RXN: acyl coa transferase (c18:0) | octadenoate + CoA + atp → amp + octadenoyl-coa + pyrophosphate | cytoplasm | - | ACIAD_RS08385 or ACIAD_RS01110 or ACIAD_RS07950 or ACIAD_RS09665 | -
C18:0-COA-DEHYDROGENASE-RXN: acyl-coa dehydrogenase (c18:0) | fad + octadenoyl-coa → trans-octadec-2-enoyl-coa + fadh2 | cytoplasm | - | ACIAD_RS02080 or ACIAD_RS14785 or ACIAD_RS11520 or ACIAD_RS10420 or ACIAD_RS08685 or ACIAD_RS08400 or ACIAD_RS08390 or ACIAD_RS07835 or ACIAD_RS07800 or ACIAD_RS07375 or ACIAD_RS06525 or ACIAD_RS02840 or ACIAD_RS02845 or ACIAD_RS01980 or ACIAD_RS01975 or ACIAD_RS07945 or ACIAD_RS10200 or ACIAD_RS14455 or ACIAD_RS07180 | -
C18:0-2ENOYLCOA-HYDRATASE-RXN: enoyl-coa hydratase (c18:0) | trans-octadec-2-enoyl-coa + h2o → 3-hydroxyoctadecanoyl-coa | cytoplasm | - | ACIAD_RS07795 or ACIAD_RS07960 or ACIAD_RS08395 or ACIAD_RS08435 or ACIAD_RS10750 or ACIAD_RS13895 or ACIAD_RS07385 or fadB or ACIAD_RS07380 or ACIAD_RS07840 or ACIAD_RS07175 or ACIAD_RS11040 | -
C18:0-3HYDROXYCOA-DEHYDROGENASE-RXN: hydroxyacyl-coa dehydrogenase (c18:0) | 3-hydroxyoctadecanoyl-coa + nad → 3-oxooctadecanoyl-coa + nadh | cytoplasm | - | fadB or ACIAD_RS07175 or ACIAD_RS11040 | -
C18:0-COA-THIOLASE-RXN: acyl-coa thiolase (c18:0) | octadenoyl-coa + h2o → octadenoate + CoA | cytoplasm | - | ACIAD_RS01595 or ACIAD_RS14650 or ACIAD_RS04715 | -
C16:0-ACP-HYDROLASE-RXN: acyl-acp hydrolase (c16:0) | hexadecanoyl-acp + h2o → hexadecanoate + acyl carrier protein | cytoplasm | - | - | -
C12:0-2ENOYLACP-ISOMERASE-RXN: 2enoyl-acp isomerase (c12:0) | trans-dodec-2-enoyl-acp ⇌ cis-dodec-3-enoyl-acp | cytoplasm | - | - | -
C14:1(C5)-3OXOACP-SYNTHASE-RXN: 3oxoacyl-acp synthase (c14:1(c5)) | cis-dodec-3-enoyl-acp + malonyl-acp → cis-3-oxotetradec-4-enoyl-acp + acyl carrier protein + co2 | cytoplasm | - | ACIAD_RS02645 or ACIAD_RS04060 or ACIAD_RS02660 or ACIAD_RS09640 | -
C14:1(C5)-3OXOACP-REDUCTASE-RXN: 3oxoacyl-acp reductase (c14:1(c5)) | cis-3-oxotetradec-4-enoyl-acp + nadph → cis-3-hydroxytetradec-4-enoyl-acp + nadp | cytoplasm | - | fabG | -
C14:1(C5)-3HYDROXYACP-DEHYDRATASE-RXN: 3hydroxyacyl-acp dehydratase (c14:1(c5)) | cis-3-hydroxytetradec-4-enoyl-acp → trans,cis-tetradec-2,4-enoyl-acp + h2o | cytoplasm | - | fabZ | -
C14:1(C5)-2ENOYLACP-REDUCTASE-RXN: 2enoyl-acp reductase (c14:1(c5)) | trans,cis-tetradec-2,4-enoyl-acp + nadh → nad + cis-tetradec-4-enoyl-acp | cytoplasm | - | ACIAD_RS14075 | -
C16:1(C7)-3OXOACP-SYNTHASE-RXN: 3oxoacyl-acp synthase (c16:1(c7)) | cis-tetradec-4-enoyl-acp + malonyl-acp → acyl carrier protein + co2 + cis-3-oxohexadec-7-enoyl-acp | cytoplasm | - | ACIAD_RS02645 or ACIAD_RS04060 or ACIAD_RS02660 or ACIAD_RS09640 | -
C16:1(C7)-3OXOACP-REDUCTASE-RXN: 3oxoacyl-acp reductase (c16:1(c7)) | cis-3-oxohexadec-7-enoyl-acp + nadph → cis-3-hydroxyhexadec-7-enoyl-acp + nadp | cytoplasm | - | fabG | -
C16:1(C7)-3HYDROXYACP-DEHYDRATASE-RXN: 3hydroxyacyl-acp dehydratase (c16:1(c7)) | cis-3-hydroxyhexadec-7-enoyl-acp → trans,cis-hexadec-2,7-enoyl-acp + h2o | cytoplasm | - | fabZ | -
C16:1(C7)-2ENOYLACP-REDUCTASE-RXN: 2enoyl-acp reductase (c16:1(c7)) | nadh + trans,cis-hexadec-2,7-enoyl-acp → cis-hexadec-7-enoyl-acp + nad | cytoplasm | - | ACIAD_RS14075 | -
C16:1(C7)-ACP-HYDROLASE-RXN: acyl-acp hydrolase (c16:1(c7)) | cis-hexadec-7-enoyl-acp + h2o → cis-hexadec-7-enoate + acyl carrier protein | cytoplasm | - | - | -
C18:1(C9)-3OXOACP-SYNTHASE-RXN: 3oxoacyl-acp synthase (c18:1(c9)) | cis-hexadec-7-enoyl-acp + malonyl-acp → cis-3-oxooctadec-9-enoyl-acp + acyl carrier protein + co2 | cytoplasm | - | ACIAD_RS02645 or ACIAD_RS04060 or ACIAD_RS02660 or ACIAD_RS09640 | -
C18:1(C9)-3OXOACP-REDUCTASE-RXN: 3oxoacyl-acp reductase (c18:1(c9)) | cis-3-oxooctadec-9-enoyl-acp + nadph → cis-3-hydroxyoctadec-9-enoyl-acp + nadp | cytoplasm | - | fabG | -
C18:1(C9)-3HYDROXYACP-DEHYDRATASE-RXN: 3hydroxyacyl-acp dehydratase (c18:1(c9)) | cis-3-hydroxyoctadec-9-enoyl-acp → trans,cis-octadec-2,9-enoyl-acp + h2o | cytoplasm | - | fabZ | -
C18:1(C9)-2ENOYLACP-REDUCTASE-RXN: 2enoyl-acp reductase (c18:1(c9)) | trans,cis-octadec-2,9-enoyl-acp + nadh → cis-octadec-9-enoyl-acp + nad | cytoplasm | - | ACIAD_RS14075 | -
C18:1-(C9)ACP-HYDROLASE-RXN: acyl-acp hydrolase (c18:1(c9)) | cis-octadec-9-enoyl-acp + h2o → cis-octadec-9-enoate + acyl carrier protein | cytoplasm | - | - | -
C18:1(C9)-COATRANSFERASE-RXN: acyl coa transferase (c18:1(c9)) | cis-octadec-9-enoate + CoA + atp → amp + pyrophosphate + cis-octadec-9-enoyl-coa | cytoplasm | - | ACIAD_RS08385 or ACIAD_RS01110 or ACIAD_RS07950 or ACIAD_RS09665 | -
C18:1(C9)-COA-THIOLASE-RXN: acyl-coa thiolase (c18:1(c9)) | cis-octadec-9-enoyl-coa + h2o → cis-octadec-9-enoate + CoA | cytoplasm | - | ACIAD_RS01595 or ACIAD_RS14650 or ACIAD_RS04715 | -
C18:1(C9)-COA-DEHYDROGENASE-RXN: acyl-coa dehydrogenase (c18:1(c9)) | fad + cis-octadec-9-enoyl-coa → trans,cis-octadec-2,9-enoyl-coa + fadh2 | cytoplasm | - | ACIAD_RS02080 or ACIAD_RS14785 or ACIAD_RS11520 or ACIAD_RS10420 or ACIAD_RS08685 or ACIAD_RS08400 or ACIAD_RS08390 or ACIAD_RS07835 or ACIAD_RS07800 or ACIAD_RS07375 or ACIAD_RS06525 or ACIAD_RS02840 or ACIAD_RS02845 or ACIAD_RS01980 or ACIAD_RS01975 or ACIAD_RS07945 or ACIAD_RS10200 or ACIAD_RS14455 or ACIAD_RS07180 | -
C18:1(C9)-2ENOYLCOA-HYDRATASE-RXN: enoyl-coa hydratase (c18:1(c9)) | trans,cis-octadec-2,9-enoyl-coa + h2o → cis-3-hydroxyoctadec-9-enoyl-coa | cytoplasm | - | ACIAD_RS07795 or ACIAD_RS07960 or ACIAD_RS08395 or ACIAD_RS08435 or ACIAD_RS10750 or ACIAD_RS13895 or ACIAD_RS07385 or fadB or ACIAD_RS07380 or ACIAD_RS07840 or ACIAD_RS07175 or ACIAD_RS11040 | -
C18:1(C9)-3HYDROXYCOA-DEHYDROGENASE-RXN: hydroxyacyl-coa dehydrogenase (c18:1(c9)) | cis-3-hydroxyoctadec-9-enoyl-coa + nad → cis-3-oxooctadec-9-enoyl-coa + nadh | cytoplasm | - | fadB or ACIAD_RS07175 or ACIAD_RS11040 | -
C18:1(C9)-COA-REDUCTASE-RXN: fatty acyl-coa reductase (c18:1(c9)) | cis-octadec-9-enoyl-coa + nadph ⇌ nadp + CoA + cis-octadec-9-enal | cytoplasm | - | ACIAD_RS15310 | -
C18:1(C9)-ALDEHYDE-REDUCTASE-RXN: long chain aldehyde reductase (c18:1(c9)) | cis-octadec-9-enal + nadh ⇌ nad + cis-octadec-9-enol | cytoplasm | - | - | -
MALONYL-ACPDECARBOX-RXN: malonyl-acp decarboxylase | malonyl-acp → co2 + acetyl-acp | cytoplasm | - | ACIAD_RS04060 | -
C4:0-3OXOACP-SYNTHASE-RXN: 3oxoacyl-acp synthase (c4:0) | acetyl-acp + malonyl-acp → acetoacetyl-acp + acyl carrier protein + co2 | cytoplasm | - | ACIAD_RS02645 or ACIAD_RS04060 or ACIAD_RS02660 or ACIAD_RS09640 | -
C4:0-3OXOACP-REDUCTASE-RXN: 3oxoacyl-acp reductase (c4:0) | acetoacetyl-acp + nadph → nadp + 3-hydroxybutanoyl-acp | cytoplasm | - | fabG | -
C4:0-3HYDROXYACP-DEHYDRATASE-RXN: 3hydroxyacyl-acp dehydratase (c4:0) | 3-hydroxybutanoyl-acp → trans-but-2-enoyl-acp + h2o | cytoplasm | - | fabZ | -
C4:0-2ENOYLACP-REDUCTASE-RXN: 2enoyl-acp reductase (c4:0) | trans-but-2-enoyl-acp + nadh → butanoyl-acp + nad | cytoplasm | - | ACIAD_RS14075 | -
C6:0-3OXOACP-SYNTHASE-RXN: 3oxoacyl-acp synthase (c6:0) | butanoyl-acp + malonyl-acp → 3-oxoxyhexanoyl-acp + acyl carrier protein + co2 | cytoplasm | - | ACIAD_RS02645 or ACIAD_RS04060 or ACIAD_RS02660 or ACIAD_RS09640 | -
C6:0-3OXOACP-REDUCTASE-RXN: 3oxoacyl-acp reductase (c6:0) | 3-oxoxyhexanoyl-acp + nadph → 3-hydroxyhexanoyl-acp + nadp | cytoplasm | - | fabG | -
C6:0-3HYDROXYACP-DEHYDRATASE-RXN: 3hydroxyacyl-acp dehydratase (c6:0) | 3-hydroxyhexanoyl-acp → trans-hex-2-enoyl-acp + h2o | cytoplasm | - | fabZ | -
C6:0-2ENOYLACP-REDUCTASE-RXN: 2enoyl-acp reductase (c6:0) | trans-hex-2-enoyl-acp + nadh → hexanoyl-acp + nad | cytoplasm | - | ACIAD_RS14075 | -
DLACTDEHYDROGNAD-RXN: d-lactate dehydrogenase, nad | d-lactate + nad → nadh + pyruvate | cytoplasm | - | dld | -
PSERPHOSPHA-RXN: phosphoserine phosphatase | 3-phospho-serine + h2o → phosphate + l-serine | cytoplasm | - | serB | -
CARBPSYN-RXN: carbamoyl-phosphate synthase (glutamine-hydrolysing) | hco3- + h+ + l-glutamine + h2o + 2 atp → phosphate + l-glutamate + carbamoyl-phosphate + 2 adp | cytoplasm | - | carB and carA | -
CTPSYN-RXN: ctp synthase | l-glutamine + utp + h2o + atp → ctp + phosphate + l-glutamate + adp | cytoplasm | - | ACIAD_RS09220 | -
RXN0-277: 2-c-methyl-d-erythritol 4-phosphate cytidylyltransferase | ctp + 2-c-methyl-d-erythritol-4-phosphate → 4-diphosphocytidyl-2-c-methylerythritol + pyrophosphate | cytoplasm | - | ispD | -
R142-RXN: 4-diphosphocytidyl-2-c-methyl-d-erythritol kinase | 4-diphosphocytidyl-2-c-methylerythritol + atp → 4-diphosphocytidyl-2-c-methylerythritol 2-phosphate + adp | cytoplasm | - | ispE | -
RXN0-302: 2c-methyl-d-erythritol 2,4-cyclodiphosphate synthase | 4-diphosphocytidyl-2-c-methylerythritol 2-phosphate → cmp + 2-c-methyl-d-erythritol-2,4-cyclodiphosphate | cytoplasm | - | ispF | -